Possible Homo sapiens genes, matched automatically to the figure's text: PGGT1B, GGT1, GGTLC5P, GGTLC3, GGT2P, GGTLC4P, GNGT2, GGCT, OMA1, GGT7

Caption: Models for GSH degradation in animals and plants. The solid lines are experimentally confirmed pathways, and the dashed lines are proposed pathways. A, The γ-glutamyl cycle as proposed for animals. GSH is degraded in the extracellular space by GGT, and the constituent amino acids are transported back to the cytoplasm to resynthesize GSH. The GSH hydrolase activity of GGT predominates over the transpeptidase reaction. B, GSH metabolism proposed in Arabidopsis. GSH degradation occurs in the cytoplasm by GGC, with only minor GGT involvement in total GSH turnover. Roles of the GGTs are limited to the extracellular space, such as the degradation of oxidized GSH (GSSG) by GGT1 in the apoplast and the degradation of GSH conjugates by GGT4 in the vacuole.
Paper: A γ-Glutamyl Transpeptidase-Independent Pathway of Glutathione Catabolism to Glutamate via 5-Oxoproline in Arabidopsis. Naoko Ohkama-Ohtsu, et al. Plant Physiol. 2008 Nov;148(3):1603-1613. PMC2577253, F1
Pathway figure: Models for GSH degradation in animals and plants
